MNXR154276: Acyl-COA: diacylglycerol acyltransferase (16:1(9Z)/20:5(5Z,8Z,11Z,14Z,17Z)/16:4(6Z,9Z,12Z,15Z))

Reaction: 1,2-Diacyl-sn-glycerol(16:1(9Z)/20:5(5Z,8Z,11Z,14Z,17Z)) + (6Z,9Z,12Z,15Z)-hexadecatetraenoyl-CoA (C16:4) = Triacylglycerol (16:1(9Z)/20:5(5Z,8Z,11Z,14Z,17Z)/16:4(6Z,9Z,12Z,15Z)) + CoA
Not balanced or not checked.
Compounds:
- 1,2-Diacyl-sn-glycerol(16:1(9Z)/20:5(5Z,8Z,11Z,14Z,17Z)) (MNXM1091529; biggM:12dgr1619Z205n3)
- (6Z,9Z,12Z,15Z)-hexadecatetraenoyl-CoA (C16:4) (MNXM1093117; biggM:hd691215coa)
- Triacylglycerol (16:1(9Z)/20:5(5Z,8Z,11Z,14Z,17Z)/16:4(6Z,9Z,12Z,15Z)) (MNXM1094205; biggM:tag1619Z205n3164n1)
- CoA (MNXM727276; chebi:57287), C21H32N7O16P3S, charge -4, SMILES CC(C)(COP(=O)([O-])OP(=O)([O-])OC[C@H]1O[C@@H](N2C=NC3=C2N=CN=C3N)[C@H](O)[C@@H]1OP(=O)([O-])[O-])[C@@H](O)C(=O)NCCC(=O)NCCS

The same reaction in each source database:
- BiGG ACOADAGAT_HDE_EPA_HDTTE_c (Acyl-COA: diacylglycerol acyltransferase (16:1(9Z)/20:5(5Z,8Z,11Z,14Z,17Z)/16:4(6Z,9Z,12Z,15Z))): Coenzyme A + Triacylglycerol (16:1(9Z)/20:5(5Z,8Z,11Z,14Z,17Z)/16:4(6Z,9Z,12Z,15Z)) = 1,2-Diacyl-sn-glycerol(16:1(9Z)/20:5(5Z,8Z,11Z,14Z,17Z)) + (6Z,9Z,12Z,15Z)-hexadecatetraenoyl-CoA (C16:4)
